Early-life estrogen receptor agonism leading to endometrial adenosquamous carcinoma via promotion of sine oculis homeobox 1 progenitor cells
Adverse outcome pathway 167, AOP-Wiki. Short name: Early-life ER agonism and endometrial adenosquamous carcinoma via SIX1 expression

Abstract:
Developmental estrogen receptor agonism induces localized aberrant sine oculis homeobox 1 (six1) progenitor cell populations in the uterine epithelium. In adulthood, these six1+ progenitor cells drive abnormal epithelial differentiation. This differentiation manifests, in part, as squamous metaplasia and glandular hyperplasia which can both undergo malignant transformation resulting in adenosquamous carcinoma.
This AOP illustrates how early lifestage estrogen receptor agonism, and by extension estrogen receptor agonists, can drive molecular changes resulting in long-term adverse outcomes i.e., uterine cancer. The endometrial histological measurements: metaplasia, hyperplasia, and eventual adenosquamous carcinoma, are important markers/endpoints in the human health field. This is particularly relevant to the US EPA Endocrine Disruptor Screening Program (EDSP), which uses Tier 1 assays to identify potential estrogenic compounds and Tier 2 assays to evaluate adverse outcomes across lifestages and generations.
It also applies to a number of international regulatory frameworks concerned with endocrine disruption including but not limited to:
- OECD for international harmonization.
- The European Union (EU) by way of the European Chemicals Agency (ECHA), and the Registration, Evaluation, Authorization, and Restricting of Chemicals (REACH) regulation.
- Canada, who evaluates endocrine disruption under the Canadian Environmental Protection Act (CEPA).

Events in order:
1. Molecular initiating event: Agonism, Estrogen receptor [molecular level]
2. Key event: Sine oculis homeobox 1 gene expression, increased [molecular level]
3. Key event: Sine oculis homeobox 1 protein expression, increased [molecular level]
4. Key event: Promotion, Sine oculis homeobox 1 positive progenitor cells in endometrium [cellular level]
5. Key event: Endometrial squamous metaplasia, Increase [cellular level]
6. Key event: Increase, Hyperplasia (glandular epithelial cells of endometrium) [cellular level]
7. Adverse outcome: Increased, adenosquamous carcinomas of endometrium [tissue level]

Causal links:
- Agonism, Estrogen receptor -> Sine oculis homeobox 1 gene expression, increased (adjacent, evidence high)
- Sine oculis homeobox 1 gene expression, increased -> Sine oculis homeobox 1 protein expression, increased (adjacent, evidence high)
- Sine oculis homeobox 1 protein expression, increased -> Promotion, Sine oculis homeobox 1 positive progenitor cells in endometrium (adjacent, evidence high)
- Promotion, Sine oculis homeobox 1 positive progenitor cells in endometrium -> Endometrial squamous metaplasia, Increase (adjacent, evidence high, quantitative understanding moderate)
- Promotion, Sine oculis homeobox 1 positive progenitor cells in endometrium -> Increase, Hyperplasia (glandular epithelial cells of endometrium) (adjacent, evidence high, quantitative understanding moderate)
- Endometrial squamous metaplasia, Increase -> Increased, adenosquamous carcinomas of endometrium (adjacent, evidence moderate)
- Increase, Hyperplasia (glandular epithelial cells of endometrium) -> Increased, adenosquamous carcinomas of endometrium (adjacent, evidence moderate)

Prototypical stressors: Diethylstilbestrol (CAS 56-53-1); Genistein (CAS 446-72-0)

Taxa (evidence): mouse (high), human (high), Vertebrates, mammals (low)
Life stages: Juvenile (moderate), Embryo (high), Fetal (high), Adult (high)
Sex: Female (high)

Background:
This AOP was as part of an Environmental Protection Agency effort to develop AOPs that establish scientifically supported causal linkages between alternative endpoints measured using new approach methodologies (NAMs) and guideline apical endpoints measured in Tier 1 and Tier 2 test guidelines (U.S. EPA, 2024) employed by the Endocrine Disruptor Screening Program (EDSP). A series of key events that represent significant, measurable, milestones connecting molecular initiation to apical endpoints indicative of adversity were identified based on scientific review articles and empirical studies. Additionally, scientific evidence supporting the causal relationships between each pair of key events was assembled and evaluated. The present effort focused primarily on empirical studies with laboratory rodents and other mammals.

Development strategy:
The scope of the aforementioned EPA project was to develop AOP(s) relevant to apical endpoints observed in the test guidelines, based on mechanisms consistent with empirical studies. The literature used to support this AOP and its constituent pages began with the test guidelines and followed to primary, secondary, and/or tertiary works concerning the relevant underlying biology. KE and KER page creation and re-use was determined using Handbook principles where page re-use was preferred.

Regulatory relevance (Increased, adenosquamous carcinomas of endometrium):
This event is related to Test No. 440: Uterotrophic Bioassay in Rodents and, as such, is part of an international regulatory framework being used by the European Chemicals Agency (ECHA), the U.S. Environmental Protection Agency (EPA), and various other OECD member countries as part of chemical safety evaluation.
The data could be used to identify potential endocrine disrupting chemicals and to support regulatory decisions, pesticide registration, industrial chemical approvals, and consumer product safety decisions. It could also be used to identify chemicals for further testing in the Endocrine Screening Disrupter Program (EDSP) Tier 2 tests.

Overall assessment:
Defining Question | High (Strong) | Moderate | Low (Weak)
Is there a mechanistic relationship between KEup and KEdown consistent with established biological knowledge? | Extensive understanding of the KER based on extensive previous documentation and broad acceptance. | KER is plausible based on analogy to accepted biological relationships, but scientific understanding is incomplete | Empirical support for association between KEs , but the structural or functional relationship between them is not understood.
Support for Biological Plausibility of Key Event Relationships: Is there a mechanistic relationship between KEup and KEdown consistent with established biological knowledge?
Key Event Relationship (KER) | Level of Support
Relationship 3561: Agonism, Estrogen receptor leads to SIX1 gene expression, increased | Strong support. A number of plausible mechanisms have been proposed for this relationship.
Relationship 3562: SIX1 gene expression, increased leads to SIX1 protein expression, increased | Strong support. This is an example of the broadly accepted and well-known transcription -> translation process.
Relationship 3563: SIX1 protein expression, increased leads to Promotion, SIX1 positive progenitor cells in endometrium | Strong support. Protein expression levels and their relationship to the cells where that protein is measured are well documented. Six1’s developmental role is also plausibly linked to the increased incidence of progenitor cells specifically.
Relationship 3626: Promotion, SIX1 positive progenitor cells in endometrium leads to Endometrial squamous metaplasia, Increase | Moderate/Strong support. Six1’s role in tissue developmental and the mechanisms by which that occurs are plausibly linked in subsequent metaplasia.
Relationship 3627: Promotion, SIX1 positive progenitor cells in endometrium leads to Increase, Hyperplasia (glandular epithelial cells of endometrium) | Moderate/Strong support. Six1’s role in tissue developmental and the mechanisms by which that occurs are plausibly linked in subsequent hyperplasia.
Relationship 3610: Endometrial squamous metaplasia, Increase leads to Increased, adenosquamous carcinomas of endometrium | Strong support. Well supported from a biological standpoint given the nature cell progression to malignancy.
Relationship 3608: Increase, Hyperplasia (glandular epithelial cells of endometrium) leads to Increased, adenosquamous carcinomas of endometrium | Strong support. Well supported from a biological standpoint given the nature cell progression to malignancy.
Overall: | Strong support. Well established plausibility arguments at each step in the pathway.

Domain of applicability:
Taxonomic Applicability
The empirical evidence presented throughout is derived from mice and human models. The mechanisms by which estrogen receptor agonism interacts with six1 expression leading to altered cell differentiation and eventually adenosquamous carcinoma could plausibly be extended to all uterine bearing mammals.
Lifestage Applicability
The empirical evidence presented throughout extends from developmental periods (embryogenesis and neonatal periods) through adulthood. Estrogen receptor agonism and the subsequent changes to six1 gene, protein, and progenitor populations occur early in development. The conditions that they create are then re-encountered at adulthood to kick-off the changes to cellular differentiation which can result in uterine cancer.
Sex Applicability
Limited to females as the outcome is limited by a sex-specific organ (uterus).

Essentiality of the key events:
Defining question | High (Strong) | Moderate | Low (Weak)
Are downstream KEs and/or the AO prevented if an upstream KE is blocked? | Direct evidence from specifically designed experimental studies illustrating essentiality for at least one of the important KEs | Indirect evidence that sufficient modification of an expected modulating factor attenuates or augments a KE | No or contradictory experimental evidence of the essentiality of any of the KEs.
Essentiality of Key Events: Are downstream KEs and/or the AO prevented if an upstream KE is blocked?
Key Event (KE) | Level of Support
MIE 111: Agonism, Estrogen receptor | Strong support. KE2329 is not prevented, generally, in the absence of early lifestage ER agonism. However, KE2329 localized to the uterus and specific tissues in the uterus is. AO1070 does not require early lifestage ER agonism as it can be cause through a number of other mechanisms.
KE 2329: SIX1 gene expression, increased | Strong support. KE2330 is prevented in the absence of six1 gene expression. AO1070 does not require aberrant SIX1 gene expression as it can be caused through a number of other mechanisms.
KE 2330: SIX1 protein expression, increased | Strong support. KE1066 is prevented in the absence of six1 protein expression. AO1070 does not require aberrant SIX1 protein expression as it can be caused through a number of other mechanisms.
KE 1066: Promotion, SIX1 positive progenitor cells in endometrium | Moderate support. For both KE1068 and KE772, a promotion of six1 positive progenitor cells is but one mechanism to create the conditions for squamous metaplasia and glandular hyperplasia. Both can occur independently of six1+ progenitor cells.
KE 1068: Endometrial squamous metaplasia, Increase | Strong support. AO1070 can’t be diagnosed without a malignant squamous metaplasia element.
KE 772: Increase, Hyperplasia (glandular epithelial cells of endometrium) | Strong support. AO1070 can’t be diagnosed without a malignant glandular hyperplasia element.
AO 1070: Increased, adenosquamous carcinomas of endometrium | Strong support. This AO isn’t possible in subjects without malignant squamous metaplasia and glandular hyperplasia of the epithelial endometrium. However, the pathway leading from aberrant six1 expression leading to altered cell differentiation is far from the only one documented to achieve the AO.
Overall: | Moderate support. MIE111 and the downstream KEs 2329, 2330, and 1066 are supported by direct evidence, some including causal elements. AO1070 requires malignant versions of KE1068 and KE772 to be diagnosed so those are inextricably linked. AO1070 can come about by mechanisms outside of six1 expression leading to the required aberrant differentiation.

Weight of evidence:
Defining Questions | High (Strong) | Moderate | Low (Weak)
Does empirical evidence support that a change in KEup leads to an appropriate change in KEdown? Does KEup occur at lower doses and earlier time points than KE down and is the incidence of KEup > than that for KEdown? Inconsistencies? | if there is dependent change in both events following exposure to a wide range of specific stressors (extensive evidence for temporal, dose- response and incidence concordance) and no or few data gaps or conflicting data | if there is demonstrated dependent change in both events following exposure to a small number of specific stressors and some evidence inconsistent with the expected pattern that can be explained by factors such as experimental design, technical considerations, differences among laboratories, etc. | if there are limited or no studies reporting dependent change in both events following exposure to a specific stressor (i.e., endpoints never measured in the same study or not at all), and/or lacking evidence of temporal or dose- response concordance, or identification of significant inconsistencies in empirical support across taxa and species that don’t align with the expected pattern for the hypothesized AOP
Empirical Support for Key Event Relationship: Does empirical evidence support that a change in KEup leads to an appropriate change in KEdown?
Key Event Relationship (KER) | Level of Support
Relationship 3561: Agonism, Estrogen receptor leads to SIX1 gene expression, increased | Strong support. Experimentally confirmed in mice including an ER antagonist exposure producing the opposite result.
Relationship 3562: SIX1 gene expression, increased leads to SIX1 protein expression, increased | Strong support. Experimentally confirmed in human cell lines including knockout experiments producing the opposite result.
Relationship 3563: SIX1 protein expression, increased leads to Promotion, SIX1 positive progenitor cells in endometrium | Strong support. Mice and human data are presented supporting the plausibility arguments that six1 protein expression encourages proliferation, expands progenitor populations, suppresses or otherwise alters differentiation, and stabilizes a transcriptional feedback loop.
Relationship 3626: Promotion, SIX1 positive progenitor cells in endometrium leads to Endometrial squamous metaplasia, Increase | Moderate/Strong support. Evidence presented here focus on concurrent six1+ cells and squamous metaplasia. One study is included demonstrates six1 deletion results in less metaplasia implying that DES induced six1 could be partially causal.
Relationship 3627: Promotion, SIX1 positive progenitor cells in endometrium leads to Increase, Hyperplasia (glandular epithelial cells of endometrium) | Moderate support. Evidence presented here focus on concurrent six1+ cells and glandular hyperplasia. The evidence supports the idea that more six1+ cells are found in areas of more hyperplasia.
Relationship 3610: Endometrial squamous metaplasia, Increase leads to Increased, adenosquamous carcinomas of endometrium | Moderate support. This is empirically supported in humans. Although, the evidence is presented as co-occuring rather than strictly causal in nature.
Relationship 3608: Increase, Hyperplasia (glandular epithelial cells of endometrium) leads to Increased, adenosquamous carcinomas of endometrium | Moderate support. This is empirically supported in humans. Although, the evidence is presented as co-occuring rather than strictly causal in nature.
Overall: | Moderate/Strong support. These KERs are a blend of direct causal evidence and co-occurrence at various stages. Because the AO is a histological diagnosis the two required constituent findings, malignant squamous metaplasia and malignant glandular hyperplasia are directly tied.

Known modulating factors:
Modulating Factor (MF) | Influence or Outcome | KER(s) involved
| |

Potential applications:
As it pertains to OECD TG440 this AOP could inform the refinement of assay endpoints to include transcriptional and/or protein biomarkers. The timescale at which the overall AOP plays out, depending on species, could inform changes to, or the inclusion of, additional medium-term measurements related to those transcriptional and/protein changes.
The information could be used as justification for testing Diethylstilbestrol and Genistein at the Tier 2 level in the EDSP.
The AOP establishing links between short-term, early-life changes resulting in increased long-term cancer risk supports greater focus on early key events to establish safe exposure levels/timing. Six1 and any other associated genetic and protein markers could also serve as mechanistic biomarkers for early-life estrogenic perturbations and as predictive indicators for long-term uterine cancer outcomes.

References:
OECD (2007), Test No. 440: Uterotrophic Bioassay in Rodents: A short-term screening test for oestrogenic properties, OECD Guidelines for the Testing of Chemicals, Section 4, OECD Publishing, Paris, https://doi.org/10.1787/9789264067417-en